LRP1B: pathway-derived functional interactions
Reactome functional interaction network. Organism: Homo sapiens.

- LRP1B is acted on by [catalysis] APH1B, MMP14, MMP15, NCSTN, PSEN1, PSEN2, PSENEN.